FAAP20
Organism: Homo sapiens
Identifier: Q6NZ36
Protein name: Fanconi anemia core complex-associated protein 20

Regulation collected from pathway and interaction resources:
GSK3B (Glycogen synthase kinase-3 beta) inhibits FAAP20 [REACH, SIGNOR; PMID 27232758]
ETS1 (Protein C-ets-1) regulates transcription of FAAP20 [PAZAR, ReMap, DoRothEA confidence B; PMID 20019798]
SMARCA4 (SWI/SNF-related matrix-associated actin-dependent regulator of chromatin subfamily A member 4) regulates transcription of FAAP20 [PAZAR; PMID 19505939]
Phosphorylation at Ser113 by GSK3B [REACH, SIGNOR; PMID 27232758]
Binding partners, no direction known: FANCA [BioGRID, DIP, HINT; PMID 29621589, 22266823, 25751062, 33961781]; UBA52 [DIP, HINT; PMID 22266823, 25414354]; UBC [DIP, HINT, Lit-BM-17; PMID 22266823, 22343915, 22705371, 25414354, 25799058, 26318859]

Intercellular roles and location: intracellular